The 5 lipoxygenase enzymatic pathway
Novel Key Players in the Development of Tau Neuropathology: Focus on the 5-Lipoxygenase. Elisabetta Lauretti, et al. J Alzheimers Dis. 2018;64(Suppl 1):S481-S489. PMC6058721, F2

The 5 lipoxygenase enzymatic pathway. Following cellular activation, 5-LO migrates from the cytosol to the nuclear membrane where it is able to interact with the 5LO activating protein (FLAP) and by oxidizing arachidonic acid on carbon 5 generates first 5hydroperoxyeicosatetraenoic acid (5-HPETE), which can then be converted to 5-hydroxyeicosatetraenoic acid (5-HETE), or leukotriene A4 (LTA4). LTA4 can be metabolized in leukotriene B4 (LTB4) by the action of a hydrolase, or into leukotriene C4 (LTC4) by the action of a synthase. LTC4 in turn can be transformed into leukotriene D4 (LTD4) by the -glutamyl transferase-1 and then into leukotriene E4 (LTE4) by the LTD4 dipeptidase enzyme.LTB4 action is mediated by bonding to the leukotriene B receptors(BLT1,and LTB2),where as the LTC4, LTD4 and LTE4 action is mediated by their binding to the cysteinyl leukotriene receptors (CysLT). In both cases, the binding will elicit a GPCR-dependent intracellular signaling biological event resulting in immune activation and inflammatory responses.
